Somatic mutations of the canonical signal transduction and tumor suppressor pathways in HCC
Integrated genomic analysis of Hürthle cell cancer reveals oncogenic drivers, recurrent mitochondrial mutations, and unique chromosomal landscapes. Ian Ganly, et al. Cancer Cell. 2018 Aug 13;34(2):256-270.e5. PMC6247912, Figure 2

(A) RAS/RAF/MAPK and PI3K/AKT/mTOR pathway mutations occurred in 55% of tumors, and the incidence of mutation in each component of the pathway is indicated. Oncogenic alterations are shown in red; tumor suppressor alterations are shown in blue. All alterations were somatic mutations, with the exception of amplification events for RHEB and BRAF and deletion events for NF1. (B) DNA damage and DNA repair pathways were mutated in 38% of tumors, and the incidence of mutation in each component of the pathway is indicated. Gene mutations involved in DNA damage are shown in blue. Mutations in DNA repair pathways occurred in homologous recombination (orange), nucleotide excision repair (green), mismatch repair (brown), and DNA strand cross-link repair (red). (C) Epigenetic-modifying gene mutations occurred in 33 tumors (59%), by either chromatin modification (55%) or DNA modification (9%); the incidence of mutation in each component of the pathway is indicated. Chromatin-modifying mutations occurred in chromatin-modifying complexes, such as the SWI/SNF complex (red), histone acetyltransferases (green), methyltransferases (blue), histone deacetylases (purple), and demethylases (brown), as well as in histones themselves. DNAmodifying mutations occurred in DNA methyltransferases (yellow) and demethylases (orange).

Possible Homo sapiens genes, matched automatically to the figure's text: ERBB2, EGFR, TSHR, RET, XRCC3, BRCA1, XPC, ERCC5, ATM, HRAS, NF1, KRAS, PTEN, BRAF, CHEK2, TP53, FANCD2, FANCB, MSH2, MSH3, TSC1, TSC2, POLE, PMS2, E2F1, PML, TLK1, RHEB, MTOR, EIF4B, EIF1AX, EIF4H, EIF4E, INO80, ATRX, DNMT3A, DNMT1, SRCAP, ERCC6, TET1, TET2, CHD5, CHD8, CHD4, CHDH, CHD9, CHD2, SMARCAD1, SMARCD2, BRD2, CREBBP, SETD2, SETMAR, NSD1, SETD1B, BRD7, SMYD4, KMT2A, KMT2D, KMT2C, KAT8, EZH1, SIRT6, KDM2B, KDM5C, KDM4C, ARID1A, JMJD1C, PHF2, AIR, CHEK1
